Reactions with no subsystem in an unnamed organism (part 2 of 4)
Subsystem of iRhto1108C (BioModels MODEL2408140001), a genome-scale metabolic model of an unnamed organism. It holds 582 reactions and 267 genes.

- ATP + H2O + H+ → ITP + ammonium in the cytoplasm. ATP deamination (EC 3.5.4.18), no gene assigned. KEGG R00088.
- H2O + ITP → H+ + IDP + phosphate in the cytoplasm. nucleoside triphosphatase (EC 3.6.1.5), encoded by YND1 [rt0602]. KEGG R02319.
- H2O + IDP → H+ + IMP + phosphate in the cytoplasm. nucleoside diphosphatase (EC 3.6.1.5), encoded by YND1 [rt0602]. KEGG R10442.
- dATP + H2O + H+ → dITP + ammonium in the cytoplasm. dATP deamination (EC 3.5.4.-), no gene assigned.
- ADP + H2O + H+ → IDP + ammonium in the cytoplasm. ADP deamination (EC 3.5.4.7), no gene assigned. KEGG R00123.
- dGTP + H2O → dGDP + H+ + phosphate in the cytoplasm. nucleoside-triphosphatase (dGTP) (EC 3.6.1.5), encoded by YND1 [rt0602]. KEGG R02319.
- dGDP + H2O → dGMP + H+ + phosphate in the cytoplasm. nucleoside-diphosphatase (dGDP) (EC 3.6.1.5), encoded by YND1 [rt0602]. KEGG R10442.
- O-acetyl-L-homoserine + L-cysteine + L-glycine + NADH + ribose-5-phosphate → gamma-aminobutyrate + 4-methyl-5-(2-phosphonooxyethyl)thiazole + acetate + carbon dioxide + 3 H2O + NAD + ammonium + pyruvate in the cytoplasm. thiazole phosphate synthesis (ribose 5-phosphate), no gene assigned.
- H+ + pyruvate → acetaldehyde + carbon dioxide in the cytoplasm. pyruvate decarboxylase (EC 4.1.1.1), encoded by PDC1 [rt7423]. KEGG R00224.
- 2 acetaldehyde → (R)-acetoin in the cytoplasm. acetaldehyde condensation, encoded by PDC1 [rt7423].
- acetaldehyde + H+ + pyruvate → (R)-acetoin + carbon dioxide in the cytoplasm. pyruvate decarboxylase (acetoin-forming) (EC 4.1.1.1), encoded by PDC1 [rt7423].
- O-acetyl-L-homoserine + L-cysteine + L-glycine + NADH + D-xylulose 5-phosphate → gamma-aminobutyrate + 4-methyl-5-(2-phosphonooxyethyl)thiazole + acetate + carbon dioxide + 3 H2O + NAD + ammonium + pyruvate in the cytoplasm. thiazole phosphate synthesis (xylulose 5-phosphate), no gene assigned.
- ATP + coenzyme A + laurate → AMP + lauroyl-CoA + diphosphate in the endoplasmic reticulum membrane. fatty-acid--CoA ligase (dodecanoate), lipid particle (EC 6.2.1.3), encoded by FAA1 [rt2799]. KEGG R00390.
- ATP + coenzyme A + myristate → AMP + diphosphate + myristoyl-CoA in the endoplasmic reticulum membrane. fatty-acid--CoA ligase (tetradecanoate), lipid particle (EC 6.2.1.3), encoded by FAA1 [rt2799]. KEGG R00390.
- ATP + coenzyme A + palmitate → AMP + palmitoyl-CoA + diphosphate in the endoplasmic reticulum membrane. fatty-acid--CoA ligase (hexadecanoate), lipid particle (EC 6.2.1.3), encoded by FAA1 [rt2799]. KEGG R00390.
- H+ + NADH + oxygen + palmitoyl-CoA → 2 H2O + palmitoleoyl-CoA + NAD in the endoplasmic reticulum membrane. palmitoyl-CoA desaturase (n-C16:0CoA -> n-C16:1CoA) (EC 1.14.19.1), encoded by OLE1 [rt1362].
- 0.01875 docosanoyl-CoA + 0.355664 linoleoyl-CoA + 0.087612 alpha-linolenoyl-CoA + 0.207129 oleoyl-CoA + 0.1694 palmitoyl-CoA + 0.112806 stearoyl-CoA + 0.048639 tetracosanoyl-CoA ⇌ Acyl-CoA in the endoplasmic reticulum membrane. Composition of acyl-CoA, no gene assigned.
- sn-2-Acyl-1-lysophosphatidylinositol + Acyl-CoA → coenzyme A + 1-Phosphatidyl-1D-myo-inositol in the endoplasmic reticulum membrane. LysoPI acyltransferase (EC 2.3.-.-), encoded by CST26 [rt1153].
- Acyl-CoA + ergosterol → coenzyme A + ergosterol ester in the endoplasmic reticulum membrane. Sterol acyltransferase (EC 2.3.1.26), encoded by ARE2 [rt3431].
- ATP + coenzyme A + stearate → AMP + diphosphate + stearoyl-CoA in the endoplasmic reticulum membrane. fatty-acid--CoA ligase (n-C18:0) (EC 6.2.1.3), encoded by FAA1 [rt2799]. KEGG R00390.
- H+ + malonyl-CoA + stearoyl-CoA → 3-oxoicosanoyl-CoA + carbon dioxide + coenzyme A in the endoplasmic reticulum membrane. elongase II or III (3-oxoicosanoyl-CoA) (EC 2.3.1.199), encoded by ELO3 [rt8287] or ELO4_rt [rt2975].
- 3-oxoicosanoyl-CoA + 5 H+ + NADPH → 3-hydroxyicosanoyl-CoA + NADP(+) in the endoplasmic reticulum membrane. B-ketoacyl-CoA reductase (3-hydroxyicosanoyl-CoA) (EC 1.1.1.330), encoded by IFA38 [rt8327].
- 3-hydroxyicosanoyl-CoA ⇌ H2O + trans-icos-2-enoyl-CoA in the endoplasmic reticulum membrane. B-hydroxyacyl-CoA dehydratase (trans-icos-2-enoyl-CoA) (EC 4.2.1.134), encoded by PHS1 [rt2309].
- trans-icos-2-enoyl-CoA + NADPH → 3 H+ + icosanoyl-CoA + NADP(+) in the endoplasmic reticulum membrane. trans-2-enoyl-CoA reductase (n-C20:0CoA) (EC 1.3.1.93), encoded by TSC13 [rt7873].
- H+ + icosanoyl-CoA + malonyl-CoA → 3-oxodocosanoyl-CoA + carbon dioxide + coenzyme A in the endoplasmic reticulum membrane. elongase II or III (3-oxodocosanoyl-CoA) (EC 2.3.1.199), encoded by ELO3 [rt8287] or ELO4_rt [rt2975].
- 3-oxodocosanoyl-CoA + H+ + NADPH → 3-hydroxydocosanoyl-CoA + NADP(+) in the endoplasmic reticulum membrane. B-ketoacyl-CoA reductase (3-hydroxydocosanoyl-CoA) (EC 1.1.1.330), encoded by IFA38 [rt8327].
- 3-hydroxydocosanoyl-CoA ⇌ trans-docos-2-enoyl-CoA + H2O in the endoplasmic reticulum membrane. B-hydroxyacyl-CoA dehydratase (trans-docos-2-enoyl-CoA) (EC 4.2.1.134), encoded by PHS1 [rt2309].
- trans-docos-2-enoyl-CoA + H+ + NADPH → docosanoyl-CoA + NADP(+) in the endoplasmic reticulum membrane. trans-2-enoyl-CoA reductase (n-C22:0CoA) (EC 1.3.1.93), encoded by TSC13 [rt7873].
- docosanoyl-CoA + H+ + malonyl-CoA → 3-oxotetracosanoyl-CoA + carbon dioxide + coenzyme A in the endoplasmic reticulum membrane. elongase II or III (3-oxotetracosanoyl-CoA) (EC 2.3.1.199), encoded by ELO3 [rt8287] or ELO4_rt [rt2975].
- 3-oxotetracosanoyl-CoA + H+ + NADPH → 3-hydroxytetracosanoyl-CoA + NADP(+) in the endoplasmic reticulum membrane. B-ketoacyl-CoA reductase (3-hydroxytetracosanoyl-CoA) (EC 1.1.1.330), encoded by IFA38 [rt8327].
- 3-hydroxytetracosanoyl-CoA ⇌ H2O + trans-tetracos-2-enoyl-CoA in the endoplasmic reticulum membrane. B-hydroxyacyl-CoA dehydratase (trans-tetracos-2-enoyl-CoA) (EC 4.2.1.134), encoded by PHS1 [rt2309].
- H+ + NADPH + trans-tetracos-2-enoyl-CoA → NADP(+) + tetracosanoyl-CoA in the endoplasmic reticulum membrane. trans-2-enoyl-CoA reductase (n-C24:0CoA) (EC 1.3.1.93), encoded by TSC13 [rt7873].
- H+ + malonyl-CoA + tetracosanoyl-CoA → 3-oxohexacosanoyl-CoA + carbon dioxide + coenzyme A in the endoplasmic reticulum membrane. elongase III (3-oxohexacosanoyl-CoA) (EC 2.3.1.199), encoded by ELO3 [rt8287] or ELO4_rt [rt2975].
- 3-oxohexacosanoyl-CoA + H+ + NADPH → (S)-3-hydroxyhexacosanoyl-CoA + NADP(+) in the endoplasmic reticulum membrane. B-ketoacyl-CoA reductase ((S)-3-hydroxyhexacosanoyl-CoA) (EC 1.1.1.330), encoded by IFA38 [rt8327].
- (S)-3-hydroxyhexacosanoyl-CoA + H+ ⇌ H2O + trans-hexacos-2-enoyl-CoA in the endoplasmic reticulum membrane. B-hydroxyacyl-CoA dehydratase (trans-hexacos-2-enoyl-CoA) (EC 4.2.1.134), encoded by PHS1 [rt2309].
- 4 H+ + trans-hexacos-2-enoyl-CoA + NADPH → hexacosanoyl-CoA + NADP(+) in the endoplasmic reticulum membrane. trans-2-enoyl-CoA reductase (n-C26:0CoA) (EC 1.3.1.93), encoded by TSC13 [rt7873].
- H+ + NADH + oxygen + stearoyl-CoA → 2 H2O + NAD + oleoyl-CoA in the endoplasmic reticulum membrane. stearoyl-CoA desaturase (n-C18:0CoA -> n-C18:1CoA) (EC 1.14.19.1), encoded by OLE1 [rt1362].
- H+ + NADH + oxygen + oleoyl-CoA → 2 H2O + linoleoyl-CoA + NAD in the endoplasmic reticulum membrane. stearoyl-CoA desaturase (n-C18:1CoA -> n-C18:2CoA) (EC 1.14.19.6), encoded by rt0477.
- H+ + linoleoyl-CoA + NADH + oxygen → 2 H2O + alpha-linolenoyl-CoA + NAD in the endoplasmic reticulum membrane. linoleoyl-CoA desaturase (n-C18:2CoA -> n-C18:3CoA) (EC 1.14.19.6), encoded by rt0477. delta12,15 desaturase activity since BLAST hit to AXY92191.1
- ATP + coenzyme A + laurate → AMP + lauroyl-CoA + diphosphate in the lipid particle. fatty-acid--CoA ligase (dodecanoate), lipid particle (EC 6.2.1.3), encoded by FAA1 [rt2799]. KEGG R00390.
- ATP + coenzyme A + myristate → AMP + diphosphate + myristoyl-CoA in the lipid particle. fatty-acid--CoA ligase (tetradecanoate), lipid particle (EC 6.2.1.3), encoded by FAA1 [rt2799]. KEGG R00390.
- ATP + coenzyme A + palmitate → AMP + palmitoyl-CoA + diphosphate in the lipid particle. fatty-acid--CoA ligase (hexadecanoate), lipid particle (EC 6.2.1.3), encoded by FAA1 [rt2799]. KEGG R00390.
- 0.01875 docosanoyl-CoA + 0.355664 linoleoyl-CoA + 0.087612 alpha-linolenoyl-CoA + 0.207129 oleoyl-CoA + 0.1694 palmitoyl-CoA + 0.112806 stearoyl-CoA + 0.048639 tetracosanoyl-CoA ⇌ Acyl-CoA in the lipid particle. Composition of acyl-CoA, no gene assigned.
- ATP + coenzyme A + palmitoleate → AMP + palmitoleoyl-CoA + diphosphate in the lipid particle. fatty-acid--CoA ligase (n-C16:1) (EC 6.2.1.3), encoded by FAA1 [rt2799]. KEGG R00390.
- ATP + coenzyme A + stearate → AMP + diphosphate + stearoyl-CoA in the lipid particle. fatty-acid--CoA ligase (n-C18:0) (EC 6.2.1.3), encoded by FAA1 [rt2799]. KEGG R00390.
- ATP + coenzyme A + oleate → AMP + oleoyl-CoA + diphosphate in the lipid particle. fatty-acid--CoA ligase (n-C18:1) (EC 6.2.1.3), encoded by FAA1 [rt2799]. KEGG R00390.
- ATP + coenzyme A + stearate → AMP + diphosphate + stearoyl-CoA in the peroxisome. fatty-acid--CoA ligase (n-C18:0) (EC 6.2.1.3), encoded by FAA2 [rt4187] or FAA5_rt [rt7761]. KEGG R00390.
- oxygen + stearoyl-CoA → hydrogen peroxide + trans-octadec-2-enoyl-CoA in the peroxisome. acyl-CoA oxidase (octadecanoyl-CoA) (EC 1.3.3.6), encoded by POX1 [rt1332] or POX2_rt [rt4374] or POX3_rt [rt4384].
- H2O + trans-octadec-2-enoyl-CoA → 3-hydroxyoctadecanoyl-CoA in the peroxisome. 2-enoyl-CoA hydratase (3-hydroxyoctadecanoyl-CoA) (EC 4.2.1.119), encoded by FOX2 [rt2994] or ECHx_rt [rt8147]. KEGG R09698.
- 3-hydroxyoctadecanoyl-CoA + NAD → 3-oxooctadecanoyl-CoA + NADH in the peroxisome. 3-hydroxyacyl-CoA dehydrogenase (3-oxooctadecanoyl-CoA) (EC 1.1.1.n12), encoded by FOX2 [rt2994] or HACDx_rt [rt7916].
- 3-oxooctadecanoyl-CoA + coenzyme A → acetyl-CoA + H+ + palmitoyl-CoA in the peroxisome. acetyl-CoA C-acyltransferase (palmitoyl-CoA) (EC 2.3.1.16), encoded by POT1 [rt5445] or POTx2_rt [rt6860] or POTx3_rt [rt0697].
- acetyl-CoA + (R)-carnitine → O-acetylcarnitine + coenzyme A in the peroxisome. carnitine O-acetyltransferase (EC 2.3.1.7), encoded by CAT2 [rt5877].
- FAD + H+ + stearoyl-CoA → FADH2 + trans-octadec-2-enoyl-CoA in the peroxisome. acyl-CoA dehydrogenase (n-C18:0), encoded by LCAD_rt [rt0595] or ACAD11_rt [rt2040] or (ACAD11_rt [rt2040] and ACAD11_Nterm_rt [rt6199]).
- ATP + coenzyme A + oleate → AMP + oleoyl-CoA + diphosphate in the peroxisome. fatty-acid--CoA ligase (n-C18:1) (EC 6.2.1.3), encoded by FAA2 [rt4187] or FAA5_rt [rt7761]. KEGG R00390.
- oxygen + oleoyl-CoA → hydrogen peroxide + 2 H+ + trans-2,cis-9-octadecadienoyl-CoA in the peroxisome. acyl-CoA oxidase (oleoyl-CoA) (EC 1.3.3.6), encoded by POX1 [rt1332] or POX2_rt [rt4374] or POX3_rt [rt4384].
- H2O + trans-2,cis-9-octadecadienoyl-CoA → (R)-3-hydroxy-cis-octadec-9-enoyl-CoA in the peroxisome. 2-enoyl-CoA hydratase (3-hydroxy-cis-octadec-9-enoyl-CoA) (EC 4.2.1.119), encoded by FOX2 [rt2994] or ECHx_rt [rt8147]. KEGG R09698.
- (R)-3-hydroxy-cis-octadec-9-enoyl-CoA + NAD → 3-oxo-cis-octadec-9-enoyl-CoA + NADH in the peroxisome. 3-hydroxyacyl-CoA dehydrogenase (3-oxo-cis-octadec-9-enoyl-CoA) (EC 1.1.1.n12), encoded by FOX2 [rt2994] or HACDx_rt [rt7916].
- 3-oxo-cis-octadec-9-enoyl-CoA + coenzyme A + H+ → acetyl-CoA + cis-hexadec-7-enoyl-CoA in the peroxisome. acetyl-CoA C-acyltransferase (cis-hexadec-7-enoyl-CoA) (EC 2.3.1.16), encoded by POT1 [rt5445] or POTx2_rt [rt6860] or POTx3_rt [rt0697].
- cis-hexadec-7-enoyl-CoA + oxygen → hydrogen peroxide + H+ + trans-2,cis-7-hexadecadienoyl-CoA in the peroxisome. acyl-CoA oxidase (cis-hexadec-7-enoyl-CoA) (EC 1.3.3.6), encoded by POX1 [rt1332] or POX2_rt [rt4374] or POX3_rt [rt4384].
- H2O + trans-2,cis-7-hexadecadienoyl-CoA → (R)-3-hydroxy-cis-hexadec-7-enoyl-CoA in the peroxisome. 2-enoyl-CoA hydratase (3-hydroxy-cis-hexadec-7-enoyl-CoA) (EC 4.2.1.119), encoded by FOX2 [rt2994] or ECHx_rt [rt8147]. KEGG R09698.
- (R)-3-hydroxy-cis-hexadec-7-enoyl-CoA + NAD → 3-oxo-cis-hexadec-7-enoyl-CoA + NADH in the peroxisome. 3-hydroxyacyl-CoA dehydrogenase (3-oxo-cis-hexadec-7-enoyl-CoA) (EC 1.1.1.n12), encoded by FOX2 [rt2994] or HACDx_rt [rt7916].
- 3-oxo-cis-hexadec-7-enoyl-CoA + coenzyme A → acetyl-CoA + cis-tetradec-5-enoyl-CoA in the peroxisome. acetyl-CoA C-acyltransferase (cis-tetradec-5-enoyl-CoA) (EC 2.3.1.16), encoded by POT1 [rt5445] or POTx2_rt [rt6860] or POTx3_rt [rt0697].
- oxygen + cis-tetradec-5-enoyl-CoA → hydrogen peroxide + trans-2,cis-5-tetradecadienoyl-CoA in the peroxisome. acyl-CoA oxidase (cis-tetradec-5-enoyl-CoA) (EC 1.3.3.6), encoded by POX1 [rt1332] or POX2_rt [rt4374] or POX3_rt [rt4384].
- H2O + trans-2,cis-5-tetradecadienoyl-CoA → (R)-3-hydroxy-cis-tetradec-5-enoyl-CoA in the peroxisome. 2-enoyl-CoA hydratase (3-hydroxy-cis-tetradec-5-enoyl-CoA) (EC 4.2.1.119), encoded by FOX2 [rt2994] or ECHx_rt [rt8147]. KEGG R09698.
- (R)-3-hydroxy-cis-tetradec-5-enoyl-CoA + NAD → 3-oxo-cis-tetradec-5-enoyl-CoA + NADH in the peroxisome. 3-hydroxyacyl-CoA dehydrogenase (3-oxo-cis-tetradec-5-enoyl-CoA) (EC 1.1.1.n12), encoded by FOX2 [rt2994] or HACDx_rt [rt7916].
- 3-oxo-cis-tetradec-5-enoyl-CoA + coenzyme A → acetyl-CoA + cis-dodec-3-enoyl-CoA in the peroxisome. acetyl-CoA C-acyltransferase (cis-dodec-3-enoyl-CoA) (EC 2.3.1.16), encoded by POT1 [rt5445] or POTx2_rt [rt6860] or POTx3_rt [rt0697].
- cis-dodec-3-enoyl-CoA → trans-dodec-2-enoyl-CoA + H+ in the peroxisome. delta3,delta2-enoyl-CoA isomerase (cis-dodec-3-enoyl-CoA) (EC 5.3.3.8), encoded by ECI1 [rt1925].
- trans-dodec-2-enoyl-CoA + H2O → (R)-3-hydroxylauroyl-CoA in the peroxisome. 3-hydroxyacyl-CoA dehydratase (n-C12:0) (EC 4.2.1.119), encoded by FOX2 [rt2994] or ECHx_rt [rt8147]. KEGG R09698.
- (R)-3-hydroxylauroyl-CoA + NAD → 3-oxolauroyl-CoA + H+ + NADH in the peroxisome. 3-hydroxyacyl-CoA dehydrogenase (3-oxododecanoyl-CoA) (EC 1.1.1.n12), encoded by FOX2 [rt2994] or HACDx_rt [rt7916].
- trans-2,cis-5-tetradecadienoyl-CoA → trans-3,cis-5-tetradecadienoyl-CoA in the peroxisome. delta3,delta2-enoyl-CoA isomerase (trans-2,cis-5-tetradecadienoyl-CoA) (EC 5.3.3.8), encoded by ECI1 [rt1925].
- FAD + H+ + cis-tetradec-5-enoyl-CoA → FADH2 + trans-2,cis-5-tetradecadienoyl-CoA in the peroxisome. acyl-CoA dehydrogenase (n-C14:1, e5), encoded by LCAD_rt [rt0595] or ACAD11_rt [rt2040] or (ACAD11_rt [rt2040] and ACAD11_Nterm_rt [rt6199]).
- FAD + cis-hexadec-7-enoyl-CoA → FADH2 + trans-2,cis-7-hexadecadienoyl-CoA in the peroxisome. acyl-CoA dehydrogenase (n-C16:1, e7), encoded by LCAD_rt [rt0595] or ACAD11_rt [rt2040] or (ACAD11_rt [rt2040] and ACAD11_Nterm_rt [rt6199]).
- FAD + oleoyl-CoA → FADH2 + H+ + trans-2,cis-9-octadecadienoyl-CoA in the peroxisome. acyl-CoA dehydrogenase (n-C18:1), encoded by LCAD_rt [rt0595] or ACAD11_rt [rt2040] or (ACAD11_rt [rt2040] and ACAD11_Nterm_rt [rt6199]).
- arachidate + ATP + coenzyme A → AMP + icosanoyl-CoA + diphosphate in the cell envelope. fatty-acid--CoA ligase (arachidate) (EC 6.2.1.3), encoded by FAA3 [rt7380]. KEGG R00390.
- ATP + coenzyme A + docosanoate → AMP + docosanoyl-CoA + diphosphate in the cell envelope. fatty-acid--CoA ligase (behenate) (EC 6.2.1.3), encoded by FAA3 [rt7380]. KEGG R00390.
- ATP + coenzyme A + tetracosanoate → AMP + diphosphate + tetracosanoyl-CoA in the cell envelope. fatty-acid--CoA ligase (lignoceric acid) (EC 6.2.1.3), encoded by FAA3 [rt7380]. KEGG R00390.
- ATP + coenzyme A + 4 H+ + cerotic acid → AMP + hexacosanoyl-CoA + diphosphate in the cell envelope. fatty-acid--CoA ligase (cerotic acid) (EC 6.2.1.3), encoded by FAA3 [rt7380]. KEGG R00390.
- ATP + coenzyme A + docosanoate → AMP + docosanoyl-CoA + diphosphate in the endoplasmic reticulum membrane. fatty-acid--CoA ligase (behenate) (EC 6.2.1.3), encoded by FAT1 [rt1544]. KEGG R00390.
- ATP + coenzyme A + tetracosanoate → AMP + diphosphate + tetracosanoyl-CoA in the endoplasmic reticulum membrane. fatty-acid--CoA ligase (lignoceric acid) (EC 6.2.1.3), encoded by FAT1 [rt1544]. KEGG R00390.
- ATP + coenzyme A + 4 H+ + cerotic acid → AMP + hexacosanoyl-CoA + diphosphate in the endoplasmic reticulum membrane. fatty-acid--CoA ligase (cerotic acid) (EC 6.2.1.3), encoded by FAT1 [rt1544]. KEGG R00390.
- ATP + coenzyme A + docosanoate → AMP + docosanoyl-CoA + diphosphate in the lipid particle. fatty-acid--CoA ligase (behenate) (EC 6.2.1.3), encoded by FAT1 [rt1544]. KEGG R00390.
- ATP + coenzyme A + tetracosanoate → AMP + diphosphate + tetracosanoyl-CoA in the lipid particle. fatty-acid--CoA ligase (lignoceric acid) (EC 6.2.1.3), encoded by FAT1 [rt1544]. KEGG R00390.
- ATP + coenzyme A + 4 H+ + cerotic acid → AMP + hexacosanoyl-CoA + diphosphate in the lipid particle. fatty-acid--CoA ligase (cerotic acid) (EC 6.2.1.3), encoded by FAT1 [rt1544]. KEGG R00390.
- trans-2,trans-4-dodecadienoyl-CoA + H+ + NADPH → trans-dodec-3-enoyl-CoA + NADP(+) in the peroxisome. 2,4-dienoyl-CoA reductase (trans-2,trans-4-dodecadienoyl-CoA) (EC 1.3.1.34), encoded by SPS19 [rt4860].
- trans-dodec-3-enoyl-CoA → trans-dodec-2-enoyl-CoA in the peroxisome. delta3,delta2-enoyl-CoA isomerase (trans-dodec-3-enoyl-CoA) (EC 5.3.3.8), encoded by ECI1 [rt1925].
- H+ + NADPH + trans-2,trans-4-tetradecadienoyl-CoA → NADP(+) + trans-tetradec-3-enoyl-CoA in the peroxisome. 2,4-dienoyl-CoA reductase (trans-2,trans-4-tetradecadienoyl-CoA) (EC 1.3.1.34), encoded by SPS19 [rt4860].
- trans-tetradec-3-enoyl-CoA → trans-tetradec-2-enoyl-CoA in the peroxisome. delta3,delta2-enoyl-CoA isomerase (trans-tetradec-3-enoyl-CoA) (EC 5.3.3.8), encoded by ECI1 [rt1925].
- H2O + trans-tetradec-2-enoyl-CoA → (S)-3-hydroxytetradecanoyl-CoA in the peroxisome. 3-hydroxyacyl-CoA dehydratase (n-C14:0) (EC 4.2.1.119), encoded by FOX2 [rt2994] or ECHx_rt [rt8147]. KEGG R09698.
- H2O + zymosteryl palmitoleate → H+ + palmitoleate + zymosterol in the cell envelope. zymosteryl ester hydrolase (16:1) (EC 3.1.1.13), encoded by YEH2 [rt5879].
- H2O + zymosteryl oleate → H+ + oleate + zymosterol in the cell envelope. zymosteryl ester hydrolase (18:1) (EC 3.1.1.13), encoded by YEH2 [rt5879].
- 0.01875 docosanoate + 0.1694 palmitate + 0.355664 linoleate + 0.087612 alpha-linolenate + 0.112806 stearate + 0.207129 oleate + 0.048639 tetracosanoate ⇌ Fatty acid (from lipid) in the cell envelope. Composition of fatty acid (from lipid), no gene assigned.
- O-acetylcarnitine + coenzyme A → acetyl-CoA + (R)-carnitine in the mitochondrion. carnitine O-acetyltransferase (EC 2.3.1.7), encoded by CAT2 [rt5877] or rt0947.
- coenzyme A + lauroyl-L-carnitine ⇌ (R)-carnitine + lauroyl-CoA in the mitochondrion. carnitine acyltransferase (C12:0), encoded by rt7415.
- lauroyl-CoA + FAD + H+ → trans-dodec-2-enoyl-CoA + FADH2 in the mitochondrion. acyl-CoA dehydrogenase (n-C12:0) (EC 1.3.8.7), encoded by MCAD_rt [rt4202].
- trans-dodec-2-enoyl-CoA + H2O ⇌ (R)-3-hydroxylauroyl-CoA in the mitochondrion. 3-hydroxyacyl-CoA dehydratase (n-C12:0), encoded by ECHm_rt [rt6437].
- (R)-3-hydroxylauroyl-CoA + NAD → 3-oxolauroyl-CoA + H+ + NADH in the mitochondrion. 3-hydroxyacyl-CoA dehydrogenase (3-oxododecanoyl-CoA), encoded by HACDm_rt [rt2835].
- 3-oxolauroyl-CoA + coenzyme A → acetyl-CoA + decanoyl-CoA in the mitochondrion. acetyl-CoA C-acyltransferase (decanoyl-CoA), encoded by rt0517.
- decanoyl-CoA + FAD + H+ → trans-dec-2-enoyl-CoA + FADH2 in the mitochondrion. acyl-CoA dehydrogenase (n-C10:0) (EC 1.3.8.7), encoded by MCAD_rt [rt4202].
- trans-dec-2-enoyl-CoA + H2O ⇌ (R)-3-hydroxydecanoyl-CoA in the mitochondrion. 3-hydroxyacyl-CoA dehydratase (n-C10:0), encoded by ECHm_rt [rt6437].
- (R)-3-hydroxydecanoyl-CoA + NAD → 3-oxodecanoyl-CoA + H+ + NADH in the mitochondrion. 3-hydroxyacyl-CoA dehydrogenase (3-oxodecanoyl-CoA), encoded by HACDm_rt [rt2835].
- 3-oxodecanoyl-CoA + coenzyme A → acetyl-CoA + octanoyl-CoA in the mitochondrion. acetyl-CoA C-acyltransferase (octanoyl-CoA), encoded by rt0517.
- glyceraldehyde 3-phosphate + L-glutamine + ribose-5-phosphate → L-glutamate + 3 H2O + H+ + phosphate + pyridoxal 5'-phosphate in the cytoplasm. pyridoxal 5'-phosphate synthase (glutamine hydrolysing) (EC 4.3.3.6), encoded by SNZ1 [rt2769] and SNO1 [rt2768]. KEGG R10089.
- ubiquinone-9 + succinate ⇌ fumarate + ubiquinol-9 in the mitochondrion. succinate dehydrogenase (ubiquinone-9) (EC 1.3.5.1), encoded by SDH1 [rt7913] and SDH2 [rt3609] and SHH3 [rt3261] and SHH4 [rt3434].
- H2O + Mannan ⇌ D-mannose in the extracellular. mannan hydrolase, encoded by MNS1 [rt0564] or rt2416 or rt2418 or rt6980 or rt7383.
- FAD + Glutaryl-CoA + H+ ⇌ crotonoyl-CoA + carbon dioxide + FADH2 in the mitochondrion. glutaryl-CoA dehydrogenase (FAD), encoded by rt3621.
- 3-Hydroxybenzoate + H+ + NADPH + oxygen → 3,4-dihydroxybenzoate + H2O + NADP(+) in the cytoplasm. 3-hydroxybenzoate,NADPH:oxygen oxidoreductase, encoded by PSO2 [rt5813].
- 3-hydroxyhexanoyl-ACP → H2O + trans-hex-2-enoyl-ACP in the cytoplasm. 3-hydroxyacyl-thioester dehydratase (trans-hex-2-enoyl-ACP) (EC 2.3.1.-, 2.3.1.85, 2.3.1.86), encoded by FAS1 [rt0302].
- H+ + NADPH + trans-hex-2-enoyl-ACP → hexanoyl-ACP + NADP(+) in the cytoplasm. enoyl-ACP reductase (hexanoyl-ACP) (EC 2.3.1.86), encoded by FAS1 [rt0302].
- 6-phospho-D-gluconate + H2O → D-gluconate + phosphate in the cytoplasm. 6-phosphogluconate phosphohydrolase, encoded by rt4502.
- L-arabinose ⇌ D-arabinose in the cytoplasm. L-arabinose isomerase (D-arabinose forming), encoded by rt6112.
- D-arabinose + NAD → D-arabinono-1,4-lactone + H+ + NADH in the cytoplasm. D-arabinose 1-dehydrogenase (NAD) (EC 1.1.1.116), encoded by ARA2 [rt8345]. KEGG R01574.
- D-arabinono-1,4-lactone + oxygen → dehydro-D-arabinono-1,4-lactone + hydrogen peroxide in the cytoplasm. D-arabinono-1,4-lactone oxidase (EC 1.1.3.37), encoded by ALO1 [rt5365]. KEGG R02715.
- Fumarylacetoacetate + H2O ⇌ Acetoacetate + fumarate + H+ in the cytoplasm. fumarylacetoacetate hydrolase, encoded by rt3594.
- NADPH + Nitrate → H2O + NADP(+) + Nitrite in the cytoplasm. nitrate reductase (NADPH), encoded by PGA3 [rt6640]. Knockout to prevent transhydrogenase activity when being active in conjunction with the same metabolic activity using NADH as cofactor (NITRx_c) Closed in the default model.
- NADH + Nitrate ⇌ H2O + NAD + Nitrite in the cytoplasm. nitrate reductase (NADH), encoded by PGA3 [rt6640] or rt4334.
- FADH2 + ubiquinone-9 ⇌ FAD + H+ + ubiquinol-9 in the mitochondrion. electron transfer flavoprotein-ubiquinone oxidoreductase, encoded by CIR2 [rt1850] and AIM45 [rt1701] and CIR1 [rt1518].
- H+ + NADPH + Trans-octadec-2-enoyl-[acyl-carrier protein] → NADP(+) + Stearoyl-[acyl-carrier protein] in the cytoplasm. enoyl-ACP reductase (n-C18:0) (EC 1.3.1.10), encoded by FAS1 [rt0302].
- coenzyme A + Stearoyl-[acyl-carrier protein] ⇌ ACP1 + stearoyl-CoA in the cytoplasm. palmitoyl-CoA-ACP transacylase (n-C18:0) (EC 2.3.1.39), encoded by FAS1 [rt0302].
- ACP1 + acetyl-CoA ⇌ acetyl-ACP + coenzyme A in the cytoplasm. ACP S-acetyltransferase (EC 2.3.1.-, 2.3.1.179, 2.3.1.180), encoded by FAS1 [rt0302].
- coenzyme A + Myristoyl-ACP ⇌ ACP1 + myristoyl-CoA in the cytoplasm. palmitoyl-CoA-ACP transacylase (n-C14:0) (EC 2.3.1.39), no gene assigned.
- coenzyme A + hexadecanoyl-ACP ⇌ ACP1 + palmitoyl-CoA in the cytoplasm. palmitoyl-CoA-ACP transacylase (n-C16:0) (EC 2.3.1.39), encoded by FAS1 [rt0302].
- ACP1 + malonyl-CoA → coenzyme A + malonyl-ACP in the cytoplasm. malonyl-CoA-ACP transacylase (EC 2.3.1.-, 2.3.1.0, 2.3.1.39), encoded by FAS1 [rt0302] or FAS2,FAS1 [rt0409].
- H2O + palmitoyl-CoA → coenzyme A + H+ + palmitate in the cytoplasm. acyl-CoA thioesterase (n-C16:0) (EC 3.1.2.2), encoded by rt4680 or rt0088.
- 0.01875 docosanoate + 0.1694 palmitate + 0.355664 linoleate + 0.087612 alpha-linolenate + 0.112806 stearate + 0.207129 oleate + 0.048639 tetracosanoate ⇌ Fatty acid (from lipid) in the cytoplasm. Composition of fatty acid (from lipid), no gene assigned.
- 0.01875 docosanoyl-CoA + 0.355664 linoleoyl-CoA + 0.087612 alpha-linolenoyl-CoA + 0.207129 oleoyl-CoA + 0.1694 palmitoyl-CoA + 0.112806 stearoyl-CoA + 0.048639 tetracosanoyl-CoA ⇌ Acyl-CoA in the cytoplasm. Composition of acyl-CoA, no gene assigned.
- H2O + myristoyl-CoA → coenzyme A + H+ + myristate in the cytoplasm. acyl-CoA thioesterase (n-C14:0) (EC 3.1.2.2), encoded by rt4680.
- H2O + stearoyl-CoA → coenzyme A + H+ + stearate in the cytoplasm. acyl-CoA thioesterase (n-C18:0) (EC 3.1.2.2), encoded by rt4680 or rt0088.
- (S)-3-methyl-2-oxopentanoate + coenzyme A + NAD ⇌ 2-Methylbutyryl-CoA + carbon dioxide + NADH in the cytoplasm. oxoacyl reductase (3-methyl-2-oxopentanoate, NAD), encoded by KGD2,LAT1 [rt2815]. KEGG R03171.
- oleoyl-CoA + Sphingoid ⇌ 4-sphingenine-18:1 + coenzyme A + H+ in the cytoplasm. sphingosine N-acyltransferase (n-C18:1, oleate), encoded by CERS1_rt [rt3023].
- 2 geranylgeranyl diphosphate ⇌ 15-cis-phytoene + 2 diphosphate in the cytoplasm. phytoene synthase (EC 2.5.1.32), encoded by crtYB_rt [rt0221] or crtB_rt [rt2239]. KEGG R07916.
- 3-methyl-2-oxobutanoate + coenzyme A + NAD ⇌ carbon dioxide + Isobutyryl-CoA + NADH in the cytoplasm. oxoacyl reductase (3-methyl-2-oxobutanoate, NAD), encoded by KGD2,LAT1 [rt2815]. KEGG R01210.
- (S)-3-hydroxy-isobutyrate + NAD ⇌ 3-Oxo-2-methylpropanoate + H+ + NADH in the cytoplasm. 3-hydroxyisobutyrate dehydrogenase (NAD), encoded by rt5326.
- 3,4-Dehydrolycopene ⇌ Torulene in the cytoplasm. carotenoid beta-end group lyase (decyclizing) (EC 5.5.1.19), encoded by crtYB_rt [rt0221].
- H+ + NADPH + trans-oct-2-enoyl-ACP → NADP(+) + octanoyl-ACP in the cytoplasm. enoyl-ACP reductase (n-C8:0) (EC 2.3.1.86), encoded by FAS1 [rt0302].
- (S)-3-methyl-2-oxopentanoate + coenzyme A + NAD ⇌ 2-Methylbutyryl-CoA + carbon dioxide + NADH in the mitochondrion. 3-methyl-2-oxopentanoate reductase (CoA-forming), encoded by rt4198 and rt7068 and KGD2,LAT1 [rt2815] and LPD1 [rt1672]. KEGG R03171.
- trans-but-2-enoyl-CoA + H2O ⇌ (R)-3-hydroxybutanoyl-CoA in the mitochondrion. 3-hydroxyacyl-CoA dehydratase (n-C4:0), encoded by ECHm_rt [rt6437].
- (R)-3-hydroxybutanoyl-CoA + NAD → acetoacetyl-CoA + H+ + NADH in the mitochondrion. 3-hydroxyacyl-CoA dehydrogenase (3-oxobutanoyl-CoA), encoded by HACDm_rt [rt2835].
- acetoacetyl-CoA + coenzyme A → 2 acetyl-CoA in the mitochondrion. acetyl-CoA C-acyltransferase (acetyl-CoA), encoded by rt0517.
- 3-Oxo-2-methylpropanoate + coenzyme A + NAD ⇌ carbon dioxide + NADH + propionyl-CoA in the mitochondrion. oxoacyl reductase (2-methyl-3-oxopropanoate, NAD), encoded by rt0607. KEGG R00922.
- H2O + trans-tetradec-2-enoyl-CoA ⇌ (S)-3-hydroxytetradecanoyl-CoA in the mitochondrion. 3-hydroxyacyl-CoA dehydratase (n-C14:0), encoded by ECHm_rt [rt6437].
- (S)-3-hydroxytetradecanoyl-CoA + NAD → 3-oxotetradecanoyl-CoA + H+ + NADH in the mitochondrion. 3-hydroxyacyl-CoA dehydrogenase (3-oxotetradecanoyl-CoA), encoded by HACDm_rt [rt2835].
- 3-oxotetradecanoyl-CoA + coenzyme A → acetyl-CoA + lauroyl-CoA in the mitochondrion. acetyl-CoA C-acyltransferase (lauroyl-CoA), encoded by rt0517.
- 3-methyl-2-oxobutanoate + coenzyme A + NAD ⇌ carbon dioxide + Isobutyryl-CoA + NADH in the mitochondrion. 3-methyl-2-oxobutanoate reductase (CoA-forming), encoded by rt4198 and rt7068 and KGD2,LAT1 [rt2815] and LPD1 [rt1672]. KEGG R01210.
- H+ + NADPH + Trans-Tetradec-2-enoyl-[acyl-carrier protein] → Myristoyl-ACP + NADP(+) in the cytoplasm. enoyl-ACP reductase (n-C14:0) (EC 2.3.1.86), encoded by FAS1 [rt0302].
- H2O + trans-oct-2-enoyl-CoA ⇌ (R)-3-hydroxyoctanoyl-CoA in the mitochondrion. 3-hydroxyacyl-CoA dehydratase (n-C8:0), encoded by ECHm_rt [rt6437].
- (R)-3-hydroxyoctanoyl-CoA + NAD → 3-oxooctanoyl-CoA + H+ + NADH in the mitochondrion. 3-hydroxyacyl-CoA dehydrogenase (3-oxooctanoyl-CoA), encoded by HACDm_rt [rt2835].
- 3-oxooctanoyl-CoA + coenzyme A → acetyl-CoA + hexanoyl-CoA in the mitochondrion. acetyl-CoA C-acyltransferase (hexanoyl-CoA), encoded by rt0517.